Caption: (A) Schematic representation of an 18-kb thaxtomin gene cluster. (B) The biosynthetic pathway of thaxtomin leading to the production of multiple analogs (compounds 1 to 5) and nitrotryptophan analogs (compounds 6 to 8).
Paper: High-Yield Production of Herbicidal Thaxtomins and Thaxtomin Analogs in a Nonpathogenic Streptomyces Strain. Guangde Jiang, et al. Appl Environ Microbiol. 2018 Jun 1;84(11):e00164-18. PMC5960955, F1
Pathway figure: Schematic representation of an 18-kb thaxtomin gene cluster
